# Ubiquitin E3 ligase (Wsb1, Tceb1, Tceb2, Cul5, Rbx1)

Organism: Rattus norvegicus
Source: CORUM
Purification: coimmunoprecipitation
Reference: PMID 11384984

Ubiquitin E3 ligases covalently attach ubiquitin to a lysine residue on target proteins. The ubiquitin ligase is referred to as an E3 and operates in conjunction with an E1 ubiquitin-activating enzyme and an E2 ubiquitin-conjugating enzyme. Polyubiquitination marks proteins for degradation by the proteasome.

Subunits (5):
- Elob (elongin B): Transcription elongation factor B polypeptide 2
- Eloc (elongin C): Transcription elongation factor B polypeptide 1
- Cul5 (cullin 5): Cullin-5
- Wsb1 (WD repeat and SOCS box-containing 1): WD repeat and SOCS box-containing 1
- Rbx1 (ring-box 1): Protein Rbx1

Synonyms: Wsb1-Elongin BC-Cul5-Rbx1 complex
Functions: protein ubiquitination; proteasome-mediated ubiquitin-dependent protein catabolic process; ubiquitin-dependent protein catabolic process; protein binding; smoothened signaling pathway; endoplasmic reticulum
